MMP9 (matrix metallopeptidase 9)
Homo sapiens, OmniPath curated transcription factor targets

Targets, with the resources that list them (1):
- CEBPB (CCAAT enhancer binding protein beta): KEGG
